A compound

Pathways
  Melanogenesis (map04916)

The compound described above: Melanin
KEGG compound C05606

Cross-references
  CAS: 8049-97-6
  PubChem: 7929
  NIKKAJI: J358.072E
